Brain hyperserotonemia and Sert knockouts
Brain hyperserotonemia causes autism-relevant social deficits in mice. Miho Tanaka, et al. Mol Autism. 2018;9:60. PMC6258166, F6

Signaling pathway associated with gene expression changes in Sert HZ and KO mice. Diagram of signal transduction pathway associated with genotype and the tryptophan-free diet in Sert HZ and KO mice. Green, “CREB1, Elk-1, TAL1, ARIX, p27KIP1-hz2” pathway that contains genes that are affected by tryptophan deficiency in Sert HZ mice. Purple, “CREB1, Elk-1, B4GT1, PIP, beta-casein-KO” pathway that contains genes that are affected by tryptophan deficiency in Sert KO mice. Orange, genes common to the two pathways. Genes that were included in our data are underlined (Sert HZ mice: 41 genes; Sert KO mice: 14 genes). The cyan arrows indicate canonical pathways, as recorded by MetaCore. The arrows of each color show the following in the corresponding protein; green, activation; red, inhibition; gray, unspecified

Automatic matches of the figure's words to Homo sapiens gene names (unchecked): JUN, TERT, TRIM68, KCTD11, MAPK3, TXNDC2, AGBL3, MAPK1, KIF12, OXCT2, ALG3, CPB2, EGFR, TFPI, IGF1, RHBDD1, RUNX2, ABCC6, PICK1, SP1, ANKFN1, VILL, VIL1, SPATA2L, CP, CREB1, FGF23, SSC5D, FBXO24, CCL19, CNKSR3, BMP3, MPG, CRB1, DENND2D, HTR1B, HTR1F, LIPC, STAT5B
